Organism: Homo sapiens

Regulation collected from pathway and interaction resources:
1. CDK2 (Cyclin-dependent kinase 2) acts on [this gene product] [BioGRID, HINT, HPRD, PhosphoPoint; PMID 12839962, 16951407, 19622356, 28666995, 34039995, 11980914]
2. SUN1 (SUN domain-containing protein 1) activates [this gene product] [HINT, SIGNOR; PMID 34039995, 33015044]

Intercellular roles and location: intracellular

Target: SPDYA
Identifier: Q5MJ70
Protein name: Speedy protein A